# Azithromycin Predicted Metabolism Pathway (SMP0174643, PW176321)

Organism: Homo sapiens
Category: Metabolic

## Proteins
Cytochrome P450 3A4 (CYP3A4, P08684)

## Compounds and other labels in the diagram
Azithromycin; Liver

## Summary
Metabolites of sildenafil are predicted with biotransformer.

## References
PMID 35536252, PMID 11181494, PMID 3460094, PMID 3267210